Reduced HIF-1A expression in TRPM2-S-expressing cells determined by proteomic analysis
A Splice Variant of the Human Ion Channel TRPM2 Modulates Neuroblastoma Tumor Growth through Hypoxia-inducible Factor (HIF)-1/2α. Shu-jen Chen, et al. J Biol Chem. 2014 Dec 26;289(52):36284-36302. PMC4276889, F6

Reduced HIF-1α expression in TRPM2-S-expressing cells determined by proteomic analysis. Differentially expressed proteins between TRPM2-L- and TRPM2-S-expressing xenografts (n = 5 each) were determined using GeLC-MS/MS. A, the HIF-1α network was generated according to Ingenuity pathway knowledge criteria. Pink, significantly up-regulated proteins; green, significantly down-regulated proteins; blue, predicted reduction in expression. B, analysis of -fold change and accession numbers of differentially expressed proteins in the HIF-1α signaling pathway. * indicates that proteins were identified multiple times in different sample fractions. Only the highest expression value was included in ingenuity pathway analysis.

Candidate Homo sapiens genes, from OCR of the figure and alias matching: HIF1A, GAPDH, ENO2, HSPA4, BID, LDHA, ALDOC, NPM1, VIM, TFAM, TFRC
